Ortholog: uncharacterized protein
KEGG ortholog K06977

Functional classification
KEGG Orthology (KO) > Not Included in Pathway or Brite > Poorly characterized > Function unknown

Cross-references
COG: COG3818
